A KEGG ortholog group

## Pathways
  PPAR signaling pathway (map03320)
  Cholesterol metabolism (map04979)

## Diseases
  Familial hypercholesterolemia (H00155)

## Functional classification
  KEGG Orthology (KO) > Brite Hierarchies > Protein families: signaling and cellular processes > Exosome
  Exosome > Exosomal proteins > Exosomal proteins of other cancer cells

This ortholog is apolipoprotein A-II.
KEGG ortholog K08758
Symbol: APOA2

## Genes in model organisms
  Homo sapiens (human): APOA2
  Mus musculus (house mouse): Apoa2
  Rattus norvegicus (rat): Apoa2
  Danio rerio (zebrafish): afp4b, afp4

## Cross-references
  GO: 0008035 0120020 0034190

## References
  Moore MN et al. Human apolipoprotein A-II: nucleotide sequence of a cloned cDNA, and localization of its structural gene on human chromosome 1. Biochem Biophys Res Commun 123:1-7 (1984) PMID:6089788
